superpathway of polyamine biosynthesis
Organism: Saccharomyces cerevisiae S288C
Type: Gene Ontology causal activity model

Activities in causal order:
1. adenosylmethionine decarboxylase activity, enabled by SPE2 [automatically integrated combinatorial: GO_REF:0000123]
   hydron + S-adenosyl-L-methionine zwitterion => carbon dioxide + S-adenosylmethioninaminium [GO_REF:0000123]
   occurs in: cytosol [GO_REF:0000123]
   part of: polyamine biosynthetic process [GO_REF:0000123]
   provides input for step 3 (SPE3 spermidine synthase activity) [automatically integrated combinatorial: GO_REF:0000123]; step 4 (SPE4 spermine synthase activity) [automatically integrated combinatorial: GO_REF:0000123]

2. ornithine decarboxylase activity, enabled by SPE1 [automatically integrated combinatorial: GO_REF:0000123]
   hydron + L-ornithinium(1+) => carbon dioxide + 1,4-butanediammonium [GO_REF:0000123]
   occurs in: cytosol [GO_REF:0000123]
   part of: polyamine biosynthetic process [GO_REF:0000123]
   provides input for step 3 (SPE3 spermidine synthase activity) [automatically integrated combinatorial: GO_REF:0000123]

3. spermidine synthase activity, enabled by SPE3 [automatically integrated combinatorial: GO_REF:0000123]
   1,4-butanediammonium + S-adenosylmethioninaminium => hydron + 5'-S-methyl-5'-thioadenosine + spermidine(3+) [GO_REF:0000123]
   occurs in: cytosol [GO_REF:0000123]
   part of: polyamine biosynthetic process [GO_REF:0000123]
   provides input for step 4 (SPE4 spermine synthase activity) [automatically integrated combinatorial: GO_REF:0000123]

4. spermine synthase activity, enabled by SPE4 [automatically integrated combinatorial: GO_REF:0000123]
   S-adenosylmethioninaminium + spermidine(3+) => hydron + 5'-S-methyl-5'-thioadenosine + spermine(4+) [GO_REF:0000123]
   occurs in: cytosol [GO_REF:0000123]
   part of: polyamine biosynthetic process [GO_REF:0000123]

Gene products: SPE1, SPE2, SPE3, SPE4